# sigK regulon

Organism: Bacillus subtilis 168
Source: SubtiWiki

RNA polymerase sporulation-specific sigma factor(sigma-K) (5' part of the gene)

Activated targets (136):
- sigK (BSU_25760), RNA polymerase sporulation-specific sigma factor(sigma-K) (5' part of the gene): sigma factor
- cotE (BSU_17030), spore coat morphogenetic protein: sigma factor
Operon cotH-cotB-ywrJ
  - cotH (BSU_36060), protein kinase: sigma factor
  - cotB (BSU_36050), spore coat protein (outer): sigma factor
  - ywrJ (BSU_36040), sporulation protein: sigma factor
Operon yosX-yotB-yotC-yotD-yotE-yotF-yotG-yotH-yotI-yotJ-yotK-yotM-sprB
  - yosX (BSU_19970), unknown: sigma factor
  - yotB (BSU_19940), unknown: sigma factor
  - yotC (BSU_19930), unknown: sigma factor
  - yotD (BSU_19920), unknown: sigma factor
  - yotE (BSU_19910), unknown: sigma factor
  - yotF (BSU_19900), unknown: sigma factor
  - yotG (BSU_19890), unknown: sigma factor
  - yotH (BSU_19880), unknown: sigma factor
  - yotI (BSU_19870), unknown: sigma factor
  - yotJ (BSU_19860), unknown: sigma factor
  - yotK (BSU_19850), unknown: sigma factor
  - yotM (BSU_19830), unknown: sigma factor
  - sprB (BSU_19820), recombination directionality factor for the excision of the SP-beta prophage: sigma factor
- lipC (BSU_04110), spore coat phospholipase B: sigma factor
- tgl (BSU_31270), spore associated transglutaminase: sigma factor
- ytdA (BSU_30850), unknown: sigma factor
- ldt (BSU_14040), L,D-transpeptidase: sigma factor
- cotC (BSU_17700), spore coat protein (outer): sigma factor
- cotG (BSU_36070), spore coat protein: sigma factor
Operon yfnH-yfnG-yfnF-yfnE-yfnD
  - yfnH (BSU_07270), unknown: sigma factor
  - yfnG (BSU_07280), unknown: sigma factor
  - yfnF (BSU_07290), unknown: sigma factor
  - yfnE (BSU_07300), unknown: sigma factor
  - yfnD (BSU_07310), unknown: sigma factor
- yhcO (BSU_09165), unknown: sigma factor
- yisY (BSU_10900), spore coat protein: sigma factor
- sspG (BSU_32640), small acid-soluble spore protein (minor): sigma factor
- cotA (BSU_06300), laccase, bilirubin oxidase: sigma factor
- pghL (BSU_17820), phage-derived gamma polyglutamic acid hydrolase: sigma factor
- lytH (BSU_32340), peptidoglycan hydrolase: sigma factor
- cotM (BSU_17970), spore coat protein (outer): sigma factor
- gerE (BSU_28410), transcriptional regulator (LuxR-FixJ family): sigma factor
- cotT (BSU_12090), spore coat protein (inner): sigma factor
- sigKC (BSU_26390), RNA polymerase sporulation-specific sigma factor (SigK) (3' part of the interrupted sigK gene): sigma factor
- cwlJ (BSU_02600), spore coat protein, cell wall hydrolase: sigma factor
- ftsY (BSU_15950), signal recognition particle: sigma factor
Operon yrkC-yrzN
  - yrkC (BSU_26560), unknown: sigma factor
  - yrzN (BSU_26559), unknown: sigma factor
- sscA (BSU_09958), small spore protein: sigma factor
Operon ykvP-ykzQ-ykvQ
  - ykvP (BSU_13780), unknown: sigma factor
  - ykzQ (BSU_13789), unknown: sigma factor
  - ykvQ (BSU_13790), unknown: sigma factor
- cotX (BSU_11760), spore crust protein (insoluble fraction): sigma factor
Operon asd-dapG-dapA
  - asd (BSU_16750), aspartate-semialdehyde dehydrogenase: sigma factor
  - dapG (BSU_16760), aspartokinase I (alpha and beta subunits): sigma factor
  - dapA (BSU_16770), dihydrodipicolinate synthase: sigma factor
Operon spoIISA-spoIISB
  - spoIISA (BSU_12830), toxin: sigma factor
  - spoIISB (BSU_12820), anti-toxin: sigma factor
- cotD (BSU_22200), spore coat protein (inner): sigma factor
Operon yhjR-yhjQ
  - yhjR (BSU_10610), spore coat protein: sigma factor
  - yhjQ (BSU_10600), copper storage protein: sigma factor
- surC (BSU_misc_RNA_79), intergenic region: sigma factor
- yxeE (BSU_39580), spore coat protein: sigma factor
- yjzB (BSU_11320), spore coat protein: sigma factor
- cotI (BSU_30920), outer spore coat protein: sigma factor
- cotF (BSU_40530), spore coat protein: sigma factor
- yeeK (BSU_06850), spore coat protein: sigma factor
- yabG (BSU_00430), cysteine protease: sigma factor
- ypqA (BSU_22240), unknown: sigma factor
Operon ytcA-ytcB-ytcC
  - ytcA (BSU_30860), unknown: sigma factor
  - ytcB (BSU_30870), putative UDP-glucose epimerase: sigma factor
  - ytcC (BSU_30880), sporulation protein: sigma factor
- oxdD (BSU_18670), oxalate decarboxylase: sigma factor
- spoVK (BSU_17420), AAA+ ATPase chaperone: sigma factor
Operon yitC-yitD
  - yitC (BSU_10940), unknown: sigma factor
  - yitD (BSU_10950), phosphosulfolactate synthase: sigma factor
Operon cgeC-cgeD-cgeE
  - cgeC (BSU_19770), unknown: sigma factor
  - cgeD (BSU_19760), unknown: sigma factor
  - cgeE (BSU_19750), unknown: sigma factor
Operon cotSA-cotS-ytxO
  - cotSA (BSU_30910), spore coat protein: sigma factor
  - cotS (BSU_30900), spore coat protein: sigma factor
  - ytxO (BSU_30890), outer spore coat protein: sigma factor
- yfhP (BSU_08620), unknown: sigma factor
Operon yodH-yodI
  - yodH (BSU_19600), unknown: sigma factor
  - yodI (BSU_19610), unknown: sigma factor
- ymaG (BSU_17310), spore coat protein: sigma factor
Operon spsA-spsB-spsC-spsD-spsE-spsF-spsG-spsI-spsJ-spsK-spsL
  - spsA (BSU_37910), nucleotide-sugar-dependent glycosyltransferase: sigma factor
  - spsB (BSU_37900), putative glycosyltransferase: sigma factor
  - spsC (BSU_37890), aminotransferase: sigma factor
  - spsD (BSU_37880), unknown: sigma factor
  - spsE (BSU_37870), legionaminic acid synthase: sigma factor
  - spsF (BSU_37860), CMP-legionaminic acid synthase: sigma factor
  - spsG (BSU_37850), unknown: sigma factor
  - spsI (BSU_37840), glucose-1-phosphate thymidylyltransferase: sigma factor
  - spsJ (BSU_37830), dTDP-glucose-4,6-dehydratase: sigma factor
  - spsK (BSU_37820), dTDP-4-dehydrorhamnose reductase: sigma factor
  - spsL (BSU_37810), dTDP -4-dehydrorhamnose-3,5-epimerase: sigma factor
- kapD (BSU_31470), 3'-exoribonuclease, inhibitor of the KinA pathway to sporulation: sigma factor
Operon ylbD-ylbE
  - ylbD (BSU_14970), spore coat protein: sigma factor
  - ylbE (BSU_14980), unknown: sigma factor
Operon cotV-cotW-cotX
  - cotV (BSU_11780), spore crust protein (insoluble fraction): sigma factor
  - cotW (BSU_11770), spore crust protein (insoluble fraction): sigma factor
- cotU (BSU_17670), outer spore coat protein: sigma factor
- yqfQ (BSU_25150), unknown: sigma factor
- yjqC (BSU_12490), spore coat protein: sigma factor
Operon sspG-yurS
  - yurS (BSU_32650), sporulation protein: sigma factor
- yodU (BSU_19810), UDP-NAcGlcA inverting 4,6-dehydratase (N-terminal part): sigma factor
- cwlH (BSU_25710), N-acetylmuramoyl-L-alanine amidase: sigma factor
Operon ydgB-ydgA-cotP
  - ydgB (BSU_05570), unknown: sigma factor
  - ydgA (BSU_05560), unknown: sigma factor
  - cotP (BSU_05550), inner spore coat protein: sigma factor
Operon ytlA-ytlC-ytlD
  - ytlA (BSU_30595), putative ABC transporter (binding protein): sigma factor
  - ytlC (BSU_30610), ABC transporter (ATP-binding protein): sigma factor
  - ytlD (BSU_30620), ABC transporter (permease): sigma factor
- ysnD (BSU_28320), spore coat protein: sigma factor
Operon spoVFA-spoVFB-asd-dapG-dapA
  - spoVFA (BSU_16730), dipicolinate synthase (subunit A): sigma factor
  - spoVFB (BSU_16740), dipicolinate synthase (subunit B): sigma factor
Operon yitB-yitA-yisZ
  - yitB (BSU_10930), phospho-adenylylsulfate sulfotransferase: sigma factor
  - yitA (BSU_10920), sulfate adenylyltransferase: sigma factor
  - yisZ (BSU_10910), adenylylsulfate kinase: sigma factor
Operon gerPA-gerPB-gerPC-gerPD-gerPE-gerPF
  - gerPA (BSU_10720), unknown: sigma factor
  - gerPB (BSU_10710), unknown: sigma factor
  - gerPC (BSU_10700), unknown: sigma factor
  - gerPD (BSU_10690), unknown: sigma factor
  - gerPE (BSU_10680), unknown: sigma factor
  - gerPF (BSU_10670), unknown: sigma factor
- csfB (BSU_00240), inhibitor of SigG and SigE: sigma factor
- spoVIF (BSU_11810), unknown: sigma factor
Operon xpaC-yaaN-yaaO
  - xpaC (BSU_00250), unknown: sigma factor
  - yaaN (BSU_00260), unknown: sigma factor
  - yaaO (BSU_00270), putative arginine decarboxylase: sigma factor
- cotR (BSU_34530), outer spore coat lipolytic enzyme: sigma factor
- yobW (BSU_19110), unknown: sigma factor
- yppG (BSU_22250), spore coat protein: sigma factor
- cotQ (BSU_34520), spore coat protein: sigma factor
- cwlC (BSU_17410), N-acetylmuramoyl-L-alanine amidase: sigma factor
- gerT (BSU_19490), spore coat protein: sigma factor
Operon cgeA-cgeB
  - cgeA (BSU_19780), spore crust glycoprotein: sigma factor
  - cgeB (BSU_19790), UDP-glucose-dependent glycosyltransferase: sigma factor
Operon cotY-cotZ
  - cotY (BSU_11750), spore crust protein (insoluble fraction): sigma factor
  - cotZ (BSU_11740), spore crust anchor protein: sigma factor

Function: late mother cell-specific gene expression
Locus: BSU_25760
References: PMID 16385044, 15383836
